Causal activity model. Organism: Mus musculus.

1. activity of Fgf13 [mutant phenotype: PMID 34010636]
   is causally upstream of or within neurogenesis [mutant phenotype: PMID 34010636]

2. protein binding, enabled by Fgf13 [physical interaction: PMID 34010636]

3. protein binding, enabled by Arid1b [physical interaction: PMID 34010636]
Other statements:
- Fgf13 (located in cytoplasm (part of radial glial cell)) [direct assay: PMID 34010636]
- Fgf13 (located in nucleus (part of radial glial cell)) [direct assay: PMID 34010636]

Gene products: Arid1b, Fgf13

Model: Fgf13 isoforms